Organism: Prochlorococcus marinus (strain NATL1A)

Member: Glutamyl-tRNA reductase, gene hemA (NATL1_08061), UniProt A2C1K4, EC 1.2.1.70
  (S)-4-amino-5-oxopentanoate + tRNA(Glu) + NADP(+) = L-glutamyl-tRNA(Glu) + NADPH + H(+) [RHEA:12344]
  Function: Catalyzes the NADPH-dependent reduction of glutamyl-tRNA(Glu) to glutamate 1-semialdehyde (GSA).
  Evidence for the pathway: by sequence model
Member: Porphobilinogen deaminase, gene hemC (NATL1_05521), UniProt A2C0V4, EC 2.5.1.61
  4 porphobilinogen + H2O = hydroxymethylbilane + 4 NH4(+) [RHEA:13185]
  Cofactors: dipyrromethane
  Evidence for the pathway: by sequence model
Member: Glutamate-1-semialdehyde 2,1-aminomutase, gene hemL (NATL1_05401), UniProt A2C0U2, EC 5.4.3.8
  (S)-4-amino-5-oxopentanoate = 5-aminolevulinate [RHEA:14265]
  Cofactors: pyridoxal 5'-phosphate
  Location: Cytoplasm
  Evidence for the pathway: by sequence model

Pathway: chlorophyll biosynthesis (porphyrin-containing compound metabolism) in Prochlorococcus marinus (strain NATL1A).
